Reaction: GDP + IV2Fuc-Lc4Cer = a beta-D-Gal-(1->3)-beta-D-GlcNAc-(1->3)-beta-D-Gal-(1->4)-beta-D-Glc-(1<->1')-Cer(d18:1(4E)) + GDP-L-fucose
Not balanced or not checked.
Compounds:
- GDP (MNXM1103285; chebi:58189), C10H12N5O11P2, charge -3, SMILES NC1=NC2=C(N=CN2[C@@H]2O[C@H](COP(=O)([O-])OP(=O)([O-])[O-])[C@@H](O)[C@H]2O)C(=O)N1
- IV2Fuc-Lc4Cer (MNXM527566; seedM:cpd21535), C36H60N2O27*2, charge 0, SMILES [*]C(=O)N[C@@H](CO[C@@H]1O[C@H](CO)[C@@H](O[C@@H]2O[C@H](CO)[C@H](O)[C@H](O[C@@H]3O[C@H](CO)[C@@H](O)[C@H](O[C@@H]4O[C@H](CO)[C@H](O)[C@H](O)[C@H]4O[C@@H]4O[C@@H](C)[C@@H](O)[C@@H](O)[C@@H]4O)[C@H]3NC(C)=O)[C@H]2O)[C@H](O)[C@H]1O)[C@@H]([*])O
- a beta-D-Gal-(1->3)-beta-D-GlcNAc-(1->3)-beta-D-Gal-(1->4)-beta-D-Glc-(1<->1')-Cer(d18:1(4E)) (MNXM1103929; chebi:17292), C45H79N2O23*, charge 0, SMILES [*]C(=O)N[C@@H](CO[C@@H]1O[C@H](CO)[C@@H](O[C@@H]2O[C@H](CO)[C@H](O)[C@H](O[C@@H]3O[C@H](CO)[C@@H](O)[C@H](O[C@@H]4O[C@H](CO)[C@H](O)[C@H](O)[C@H]4O)[C@H]3NC(C)=O)[C@H]2O)[C@H](O)[C@H]1O)[C@H](O)/C=C/CCCCCCCCCCCCC
- GDP-L-fucose (MNXM1106004; seedM:cpd00272), C16H23N5O15P2, charge -2, SMILES C[C@@H]1O[C@@H](OP(=O)([O-])OP(=O)([O-])OC[C@H]2O[C@@H](N3C=NC4=C3N=C(N)NC4=O)[C@H](O)[C@@H]2O)[C@@H](O)[C@H](O)[C@@H]1O

The same reaction in each source database:
- ModelSEED: GDP-L-fucose + Lc4Cer = GDP + IV2Fuc-Lc4Cer

Names: galactoside 2-alpha-L-fucosyltransferase / xyloglucan alpha-(1,2)-fucosyltransferase (FUT1) (FT1); R_R06156_c; type 1 galactoside alpha-(1,2)-fucosyltransferase
EC numbers: 2.4.1.69 (type 1 galactoside alpha-(1,2)-fucosyltransferase)
Source identifiers: ModelSEED rxn31301
MetaNetX MNXR179737
